Phosphatidylglycerol biosynthesis in Rickettsia conorii (strain ATCC VR-613 / Malish 7)

Class: Phospholipid metabolism

Sub-pathway: phosphatidylglycerol from CDP-diacylglycerol
Step 1 of 2: CDP-diacylglycerol--glycerol-3-phosphate 3-phosphatidyltransferase, gene pgsA (RC0075), UniProt Q92JJ2, EC 2.7.8.5
  a CDP-1,2-diacyl-sn-glycerol + sn-glycerol 3-phosphate = a 1,2-diacyl-sn-glycero-3-phospho-(1'-sn-glycero-3'-phosphate) + CMP + H(+) [RHEA:12593]
  Location: Cell membrane; Multi-pass membrane protein
